Automatic matches of the figure's words to Homo sapiens gene names (unchecked): FGFR3, PLCD3, PLCD1, PLCG1, PLCB3, PLCB1, PLCG2, TRPM5, PLCZ1, PLCB4, PLCD4, PLCB2, PLCE1

Caption: The vomeronasal sensory neurons (VSN), which detect semiochemicals, are sequestered in the VNO, requiring chemical fluids to be drawn into the vomeronasal lumen via the anterior opening and entrance duct. SCCs reside densely at the entrance duct and detect odorous irritants and harmful substances in the stimulus fluids. Signal transduction in SCCs primarily involves the PLC signaling pathway, in which activation of PLC results in either an increase in intracellular Ca2+ levels via the internal Ca2+ stores, leading to activation of TRPM5 or activation of unknown effectors. PLC-independent pathway may also be involved in chemical responses. For sensory transduction of bitter compounds, the increase in intracellular Ca2+ opens TRPM5 ion channels. Activation of SCCs leads to release of ACh, a potential transmitter onto the trigeminal nerve fibers and consequently regulating the access of chemical fluids.
Paper: Chemoreception Regulates Chemical Access to Mouse Vomeronasal Organ: Role of Solitary Chemosensory Cells. Tatsuya Ogura, et al. PLoS One. 2010;5(7):e11924. PMC2912856, Figure 6
Pathway figure: Chemoreception Regulates Chemical Access to Mouse Vomeronasal Organ: Role of Solitary Chemosensory Cells
